Reaction: diphosphate (MNXM11) + H(+) (MNXM1) + AMP (MNXM728294) + All-cis-12,15,18,21-tetracosatetraenoyl-CoA (MNXM729460) = ATP (MNXM3) + CoA (MNXM727276) + Bergstromic acid (MNXM744526)
Mass and charge balanced.

The same reaction in each source database:
- BiGG: AMP C10H12N5O7P + Diphosphate + All-cis-12,15,18,21-tetracosatetraenoyl-CoA = ATP C10H12N5O13P3 + Coenzyme A + 12Z,15Z,18Z,21Z-Tetracosatetraenoic Acid

Names: Long-Chain-Fatty-Acid Coenzyme A Ligase

Source identifiers: BiGG HMR_0393
MetaNetX MNXR158340
